MUL1: innate immunity interactions
Curated in InnateDB. Organism: Homo sapiens.

- MUL1 interacts with MAVS (physical association). anti tag coimmunoprecipitation, epithelial cell, embryonic kidney cell line, PMID 23399697; affinity chromatography technology, PMID 23399697